Operon: ykuN to ykuP operon
Species: Bacillus subtilis 168
Database: SubtiWiki

Genes in order:
1. ykuN (BSU_14150): flavodoxin
2. ykuO (BSU_14160): unknown
3. ykuP (BSU_14170): flavodoxin

Repressed by: fur, kre, nsrR
Activated by: resD
Sigma factor: sigA, sigI
